Toluene degradation in Streptomyces coelicolor A3(2)
Subsystem of Sco-GEM, a genome-scale metabolic model of Streptomyces coelicolor A3(2). It holds 5 reactions and 6 genes.
The model file names no subsystems; reactions are grouped by the subsystem or pathway that their identifiers have in BiGG, VMH, KEGG or MetaCyc, so a group may be only a fragment of its pathway.

- 4-sulfobenzylalcohol + NAD+ ⇌ 4-sulfobenzaldehyde + H+ + NADH in the cytoplasm. 4-sulfobenzyl alcohol dehydrogenase (EC 1.1.1.257), encoded by G_SCO2477 [SCO2477].
- 4-sulfobenzaldehyde + H2O + NAD+ ⇌ 4-sulfobenzoate + 2 H+ + NADH in the cytoplasm. 4-sulfobenzaldehyde dehydrogenase (EC 1.2.1.62), encoded by G_SCO1207 [SCO1207] or G_SCO6998 [SCO6998].
- H2O + (E)-2-benzylidenesuccinyl-CoA → 2-carboxymethyl-3-hydroxyphenylpropanoyl-CoA in the cytoplasm. phenylitaconyl-CoA hydratase (EC 4.2.1.17), encoded by SCF41.23 [SCO0364] or SCK13.22 [SCO4930].
- H+ + NADH + O2 + toluene → NAD+ + toluene-cis-1,2-dihydrodiol in the cytoplasm. Toluene dioxygenase (EC 1.14.12.11), no gene assigned.
- 4-hydroxybenzaldehyde + H2O + NADP+ → 4-hydroxybenzoate + 2 H+ + NADPH in the cytoplasm. 4-hydroxybenzaldehyde dehydrogenase;NADP+-4-hydroxybenzaldehyde dehydrogenase;NADP+-benzaldehyde dehydrogenase (EC 1.2.1.96), encoded by SCE9.27c [SCO3420].